Organism: Homo sapiens

Receptors in cell-cell communication lists:
GRIA1 (Glutamate receptor 1): listed by ConnectomeDB2025; inferred from the human pair; PMID 34408636
GRIA2 (Glutamate receptor 2): listed by ConnectomeDB2025; inferred from the human pair; PMID 34408636
GRIA3 (Glutamate receptor 3): listed by ConnectomeDB2025; inferred from the human pair; PMID 34408636
GRIA4 (Glutamate receptor 4): listed by ConnectomeDB2025; inferred from the human pair; PMID 34408636

Ligand: PRRT1
Protein name: Proline-rich transmembrane protein 1